hsa-miR-22-3p
Homo sapiens, DIANA-TarBase

Experimentally supported targets (872):
AAMP, ABL1, ABL2, ABR, ACADM, ACLY, ACO1, ACSF3, ACTN1, ACTR2, ACVRL1, ADCY9, ADGRL4, ADNP, ADNP2, ADORA2A, ADORA2B, ADSL, AFAP1, AFF4, AGAP3, AGFG1, AGO3, AGPAT3, AHCY,
AHNAK, AKAP12, ALKBH5, AMMECR1L, AMOTL2, AMPD2, ANAPC16, ANAPC5, ANGEL2, ANGPT2, ANKFY1, ANKHD1-EIF4EBP3, ANKRD13C, ANKRD17, ANKRD50, ANO6, ANP32A, ANTKMT, AP1B1, AP2B1, AP3M1, APBB2, APEX1, ARF1, ARHGAP18,
ARHGAP19, ARHGEF12, ARHGEF37, ARID1B, ARID5B, ARL6IP6, ARPC5, ARRDC3, ASAP2, ASB7, ASH1L, ASXL1, ATG9A, ATIC, ATP11A, ATP2C1, ATP5F1E, ATP5MC2, ATP6V0D1, ATRX, ATXN2L, AXIN1, B2M, B4GALT2, BACH1,
BAG6, BASP1, BCL9L, BCS1L, BDP1, BICD2, BIRC5, BIRC6, BLOC1S1, BLOC1S5-TXNDC5, BLTP1, BMF, BMP2K, BPTF, BRAT1, BRD4, BRWD3, BSG, BTG1, BTRC, C14orf119, C5orf24, CALM1, CALM3, CAPN1,
CAPZA1, CASP2, CASZ1, CBX5, CBX6, CCDC85B, CCDC88C, CCN2, CCNF, CCNI, CD59, CDC25B, CDC42BPA, CDC42BPB, CDCA8, CDH1, CDH5, CDK16, CDR2L, CELF1, CEMIP2, CENPB, CENPM, CENPW, CEP170,
CHD4, CHD9, CHERP, CHMP1A, CHPF2, CHST1, CHST2, CIAO2B, CIC, CLCN4, CLDN1, CLDND1, CLIC4, CLIP2, CLSTN1, CLTC, CLUH, CMIP, CNIH1, CNIH4, CNP, CNPPD1, COL4A1, COL4A5, COL5A1,
COPS7A, COPS7B, CORO1C, CORO7, COTL1, CPSF1, CREBBP, CRIM1, CRTAP, CSNK1D, CSNK1E, CSRP1, CTCF, CTDNEP1, CTDSP2, CTIF, CTNNA1, CTNNAL1, CTSB, CTSC, CUL1, CUX1, CYC1, CYFIP1, CYP2U1,
CYTH3, D2HGDH, DAB2IP, DAD1, DAPK1, DBN1, DCAF16, DCAF7, DCHS1, DCLK2, DCP1A, DDB1, DDX17, DDX3X, DDX46, DDX49, DDX5, DDX54, DENND11, DENND3, DFFA, DGKE, DHCR24, DHX15, DHX8,
DIAPH1, DIP2A, DIPK2B, DKK3, DLC1, DMAC2, DMPK, DNM2, DNMT3A, DNTTIP1, DOCK4, DPF2, DTD1, DUSP4, DUSP6, DYNC1H1, DYNLL2, ECE1, EDC4, EDEM1, EEF2K, EGLN1, EGR1, EHD1, EHD2,
EHD4, EIF2A, EIF2S1, EIF3L, EIF4EBP2, EIF4G2, EIF4H, EMC7, EMP1, ENO1, ENPP2, EP300, EPAS1, EPHA2, EPHB2, EPHX2, EPS8, ERLIN2, ESRRG, ETV1, EWSR1, EXOC2, FAF2, FAH, FAM171A1,
FAM219A, FAM43A, FARP1, FASN, FAT4, FBN1, FBXL7, FEM1B, FGD5, FGFR2, FGFRL1, FHIP2B, FKBP1A, FLI1, FLNA, FLNB, FLNC, FLT4, FMNL3, FNBP1, FOCAD, FOXK1, FOXO3, FOXO6, FOXP1,
FRMD6, FSTL1, FUS, FZD4, GANAB, GATD3, GATM, GBA2, GBE1, GBP2, GCA, GCC1, GFOD1, GHITM, GIT1, GLYR1, GNA11, GNAQ, GNAS, GNB5, GNG11, GOLGA2, GOLGA3, GORASP2, GPAA1,
GPN1, GPT2, GPX8, GRAMD1A, GSDMD, GSK3B, GTF3C2, GTPBP2, GUCD1, GUK1, H1-1, H1-3, H1-5, H2AC11, H3C10, H3C11, H3C2, H3C4, H3C6, H3C7, H3C8, H4C13, HARS1, HCFC1, HDAC6,
HDAC7, HDGFL3, HECA, HIPK1, HIVEP1, HK1, HLA-A, HM13, HMOX1, HNRNPA0, HNRNPF, HNRNPL, HNRNPM, HNRNPUL1, HNRNPUL2, HPS6, HSD17B4, HSP90AB1, HSPA12B, HSPA8, HSPG2, HSPH1, HTT, HUWE1, HYOU1,
ICA1L, IDH2, IER3, IGF1R, IGF2BP2, IGF2BP3, IGFBP4, IKZF2, IL32, IMPDH1, INO80E, INPPL1, IPO7, IPO9, IQCJ-SCHIP1, ITGA5, ITGA6, ITGB5, ITPR3, ITPRIPL2, JAK1, JKAMP, JUN, KANK1, KANSL1,
KAT6A, KCTD2, KCTD3, KDM3A, KDM6B, KDR, KEAP1, KIAA1549, KIF11, KIF1C, KIF21A, KIF5B, KIRREL1, KLF2, KLF6, KLHL15, KMT2A, KMT2D, KRT18, LAMTOR5, LAPTM4A, LIN7C, LIX1L, LMF2, LMNA,
LMNB2, LPP, LRP10, LRP5, LRRC32, LRRC59, LSM7, LTBP2, LUZP1, MACF1, MAF1, MAFG, MAGED1, MAGED2, MAML1, MANSC1, MAP1B, MAP1LC3A, MAP2, MAP3K3, MAP4, MAP7D1, MAPK1, MAPK8IP3, MAPRE2,
MATR3, MAVS, MAX, MBD3, MCAM, MCC, MCFD2, MCL1, MCM5, MCM6, MCM7, MCRS1, MERTK, METTL15, METTL3, MGAT4B, MINK1, MIS18BP1, MIX23, MKI67, MKRN2, MLEC, MLLT3, MLST8, MOB1B,
MOV10, MPLKIP, MPRIP, MRPL40, MRPL52, MRPL58, MRPS16, MRPS7, MSH6, MSN, MTPN, MTR, MYC, MYG1, MYH14, MYL12A, MYO1C, MYO1D, MYO1E, MYO5A, MYO9B, MZT1, N4BP3, NAA20, NAV2,
NBEAL1, NBR1, NCKIPSD, NCLN, NCOA1, NDRG2, NDUFB10, NDUFV1, NEDD4, NELFCD, NFAT5, NFYA, NGRN, NHP2, NID1, NINJ1, NIPSNAP2, NKIRAS2, NLRP1, NOA1, NOL4L, NOLC1, NONO, NOP58, NOP9,
NOTCH1, NOTCH2, NPC2, NPLOC4, NPNT, NPR1, NR1D1, NRDC, NRN1, NTN4, NUCKS1, NUDT16L1, NUMA1, NUP107, NUP205, NUP214, ODF2, OLFM4, OPTN, OSBPL1A, OTUD6B, OTUD7B, P4HA2, PABPC4, PAFAH1B2,
PAK4, PALD1, PANK4, PANX2, PAPOLA, PARK7, PARVB, PBX2P1, PCDH1, PCM1, PDGFB, PDIA6, PDIK1L, PDLIM1, PDS5B, PEBP1, PGF, PHACTR2, PHACTR4, PHC3, PHETA1, PHF3, PHLDB1, PIEZO1, PIGC,
PIGV, PIK3C2A, PIKFYVE, PKM, PLCB3, PLCXD3, PLEC, PLEKHA3, PLEKHG2, PLEKHM2, PLK2, PLXNA2, PNP, POGZ, POLD2, POLG, POLR2E, POLR3E, POP7, PPAT, PPIA, PPIF, PPM1B, PPM1F, PPP1R10,
PPT1, PREX1, PRKACB, PRKAR1A, PRKAR2B, PRMT2, PRPF19, PRPF4, PRPF8, PRRC2B, PRRC2C, PRXL2B, PSAP, PSIP1, PSKH1, PSMD11, PSMD2, PSMD6, PSMD8, PTEN, PTGR2, PTMA, PTMS, PTP4A2, PTPN12,
PTPN2, PTPN23, PTPRF, PTPRK, PVR, PXDN, PXN, QRICH1, QSOX1, RAB12, RAB1A, RAB5B, RAD23B, RANGAP1, RARG, RBL1, RBM14, RBM15B, RBM3, RBM4, RBMXL1, RCC2, RCN1, RCOR1, RELA,
REST, RETREG3, REV3L, RFNG, RFX5, RGS2, RGS5, RHBDD1, RHNO1, RHOB, RHOBTB3, RIC8A, RIN2, RIN3, RNF141, RNF213, RNF44, RPL10, RPL15, RPL32, RPN2, RPS29, RPS4Y1, RPS6KC1, RPSA,
RRAGC, RRP1B, RSAD1, RSU1, RUFY3, RUSC2, RYK, S100A10, S100A16, SACK1D, SAFB2, SAMD1, SANBR, SARS1, SART1, SASH1, SCAND1, SCARA3, SCARF1, SCD, SCRN1, SCYL2, SDHAF2, SEC14L1, SEL1L,
SEL1L3, SELENOH, SERBP1, SERPINB6, SERTAD2, SETD2, SF3B1, SGTA, SH2D3C, SH3BP4, SH3PXD2A, SH3PXD2B, SHKBP1, SHROOM4, SIGMAR1, SIN3A, SIPA1, SLAIN2, SLAMF7, SLC16A3, SLC25A29, SLC25A5, SLC35B2, SLC38A1, SLC39A14,
SLC4A2, SLC61A1, SLC6A8, SLC7A1, SLC7A2, SLF2, SMAD3, SMAD7, SMTN, SMURF1, SNRNP200, SNX12, SNX19, SNX27, SNX8, SOD2, SON, SORD, SOWAHB, SPARC, SPECC1L, SPHK1, SPTAN1, SPTBN1, SPTBN2,
SRF, SRPRA, SRRM2, SRRT, ST3GAL2, STARD7, STAT1, STAT3, STK38, STRAP, STX4, STX6, STYX, SURF4, SWAP70, SYNJ2, TACC1, TACC3, TBC1D16, TBCD, TBL3, TCF7L2, TDP1, TECPR2, TEK,
TENT2, TET3, TGFB1, THY1, TIE1, TIMM22, TIMP2, TLCD5, TLN1, TM4SF1, TM7SF3, TMCC1, TMCO4, TMED3, TMED9, TMEM109, TMEM165, TMEM268, TMEM94, TMEM9B, TMPO, TMUB1, TNC, TNKS, TNKS2,
TNPO1, TOB2, TOGARAM1, TOMM7, TOMM70, TOP3B, TOPORS, TP53, TP53I13, TPD52L2, TPST2, TRA2B, TRAF3, TRAF7, TRAFD1, TRIM22, TRIO, TRIOBP, TRIP12, TRIR, TRMT1L, TSC22D4, TSHZ1, TSPAN33, TTC3,
TTC7B, TTYH3, TUBA1B, TUBA4A, TUBB2A, TUBB6, TUBGCP2, TUFM, TULP3, TULP4, TWF2, UBAP2L, UBB, UBE2J1, UBE3A, UBE3B, UBL7, UBR4, UBTD1, UBXN11, UMPS, UNG, UQCR10, UQCR11, USF2,
USP22, USP32, USP39, USP48, UTRN, VARS1, VASH1, VAT1, VEPH1, VKORC1L1, VPS13D, WARS1, WASF2, WDR6, WDR82, WHAMM, WNK1, WWC3, WWP2, XPO7, XXYLT1, YAP1, YARS1, YIF1A, YKT6,
YWHAE, YWHAG, ZBTB45, ZC3H14, ZC3H7B, ZC3HAV1L, ZCCHC3, ZEB2, ZFP36L1, ZFP36L2, ZFP64, ZFP91, ZFTA, ZFYVE19, ZMIZ2, ZNF106, ZNF207, ZNF217, ZNF292, ZNF431, ZNRD2, ZXDB
